# bZIP transcription factor complex, ATF2-ATF7
Organism: Homo sapiens
Complex Portal accession: CPX-6409
Also called: ATF2-ATF7 transcription factor complex
Assembly: Heterodimer

Transcription factor complex which binds to a specific DNA consensus sequence to regulate transcription. The DNA recognition sequence depends on the composition of the bZIP dimer with the complex either binding to the preferred region of one of the partners or to a novel bZIP cognate site.

Properties: Dimerization is mediated by the basic leucine-zipper (bZIP) 60-80 amino acid domain, consisting of a highly conserved DNA binding basic region and a more diversified leucine zipper dimerization region. The latter domain adopts an alpha helical structure where leucine, or leucine-like, side chains line up on the same side of the helix and interact with the alpha helix of the leucine zipper of the other family member to enable dimer formation. DNA binding specificity appears to be linked to low-affinity binding sites which guide transcription factors to their cognate target sites.

Gene Ontology: regulation of transcription by RNA polymerase II (GO:0006357); nucleus (GO:0005634); RNA polymerase II transcription regulatory region sequence-specific DNA binding (GO:0000977); DNA-binding transcription factor activity, RNA polymerase II-specific (GO:0000981); RNA polymerase II transcription regulator complex (GO:0090575)

Components:
- ATF2 (Cyclic AMP-dependent transcription factor ATF-2, UniProt P15336), 1 copy
- ATF7 (Cyclic AMP-dependent transcription factor ATF-7, UniProt P17544), 1 copy

Evidence: physical interaction evidence used in manual assertion (ECO:0000353); intact:EBI-10891753
References: PMID 31799611, PMID 28186491, PMID 23661758, PMID 20102225